ADP-L-glycero-beta-D-manno-heptose biosynthesis in Geobacter metallireducens (strain ATCC 53774 / DSM 7210 / GS-15)

Class: Nucleotide-sugar biosynthesis

Sub-pathway: ADP-L-glycero-beta-D-manno-heptose from D-glycero-beta-D-manno-heptose 7-phosphate
Step 1 of 4: Bifunctional protein HldE, gene hldE (Gmet_0922), UniProt Q39X60, EC 2.7.1.167, 2.7.7.70
  D-glycero-beta-D-manno-heptose 7-phosphate + ATP = D-glycero-beta-D-manno-heptose 1,7-bisphosphate + ADP + H(+) [RHEA:27473]
  D-glycero-beta-D-manno-heptose 1-phosphate + ATP + H(+) = ADP-D-glycero-beta-D-manno-heptose + diphosphate [RHEA:27465]
  Function: Catalyzes the phosphorylation of D-glycero-D-manno-heptose 7-phosphate at the C-1 position to selectively form D-glycero-beta-D-manno-heptose-1,7-bisphosphate.
  Function: Catalyzes the ADP transfer from ATP to D-glycero-beta-D-manno-heptose 1-phosphate, yielding ADP-D-glycero-beta-D-manno-heptose.
  Evidence for the pathway: by sequence model
Step 3 of 4: Bifunctional protein HldE, gene hldE (Gmet_0922), UniProt Q39X60, EC 2.7.1.167, 2.7.7.70
  D-glycero-beta-D-manno-heptose 7-phosphate + ATP = D-glycero-beta-D-manno-heptose 1,7-bisphosphate + ADP + H(+) [RHEA:27473]
  D-glycero-beta-D-manno-heptose 1-phosphate + ATP + H(+) = ADP-D-glycero-beta-D-manno-heptose + diphosphate [RHEA:27465]
  Evidence for the pathway: by sequence model
